Caption: Thiamin biosynthesis pathway in plants. Thiamin is synthesized from pyrimidine and a thiazole moiety, both of which are synthesized in the chloroplast. The detailed description of the pathway is presented in the text. Abbreviations of the substrates: 5-aminoimidazole ribonucleotide (AIR), S-adenosylmethionine (SAM), nicotinamide adenine dinucleotide (NAD+), 4-amino-2-methyl-5-hydroxymethylpyrimidine phosphate (HMP-P), adenylated thiazole intermediate (ADT), 4-methyl-5-b-hydroxyethylthiazole phosphate (HET-P), thiamin monophosphate (TMP), thiamin pyrophosphate (TPP). Abbreviations of the enzymes: thiamin C synthase (THIC), -methyl-5-b-hydroxyethylthiazole phosphate (HET-P) synthase (THI1), thiamin monophosphate pyrophosphorylase (TH1), haloacid dehalogenase (HAD) family phosphatase (TH2), TPP kinases (TDPK).
Paper: Ascorbate and Thiamin: Metabolic Modulators in Plant Acclimation Responses. Laise Rosado-Souza, et al. Plants (Basel). 2020 Jan;9(1):101. PMC7020166, F3
Pathway figure: Thiamin biosynthesis pathway in plants
